Organism: Mycobacterium tuberculosis (strain ATCC 25177 / H37Ra)

Sub-pathway: L-histidine from 5-phospho-alpha-D-ribose 1-diphosphate
Step 1 of 9: ATP phosphoribosyltransferase, gene hisG (MRA_2136), UniProt A5U4E7, EC 2.4.2.17
  1-(5-phospho-beta-D-ribosyl)-ATP + diphosphate = 5-phospho-alpha-D-ribose 1-diphosphate + ATP [RHEA:18473]
  Cofactors: Mg(2+)
  Regulation: Feedback inhibited by histidine.
  Location: Cytoplasm
  Function: Catalyzes the condensation of ATP and 5-phosphoribose 1-diphosphate to form N'-(5'-phosphoribosyl)-ATP (PR-ATP). Has a crucial role in the pathway because the rate of histidine biosynthesis seems to be controlled primarily by regulation of HisG enzymatic activity.
  Evidence for the pathway: by sequence model
Step 2 of 9: Phosphoribosyl-ATP pyrophosphatase, gene hisE (MRA_2137), UniProt A5U4E8, EC 3.6.1.31
  1-(5-phospho-beta-D-ribosyl)-ATP + H2O = 1-(5-phospho-beta-D-ribosyl)-5'-AMP + diphosphate + H(+) [RHEA:22828]
  Location: Cytoplasm
  Evidence for the pathway: by sequence model
Step 3 of 9: Phosphoribosyl-AMP cyclohydrolase, gene hisI (MRA_1616), UniProt A5U2W2, EC 3.5.4.19
  1-(5-phospho-beta-D-ribosyl)-5'-AMP + H2O = 1-(5-phospho-beta-D-ribosyl)-5-[(5-phospho-beta-D-ribosylamino)methylideneamino]imidazole-4-carboxamide [RHEA:20049]
  Cofactors: Mg(2+), Zn(2+)
  Location: Cytoplasm
  Evidence for the pathway: by sequence model
Step 4 of 9: Phosphoribosyl isomerase A, gene priA (MRA_1613), UniProt A5U2V9, EC 5.3.1.16, 5.3.1.24
  1-(5-phospho-beta-D-ribosyl)-5-[(5-phospho-beta-D-ribosylamino)methylideneamino]imidazole-4-carboxamide = 5-[(5-phospho-1-deoxy-D-ribulos-1-ylimino)methylamino]-1-(5-phospho-beta-D-ribosyl)imidazole-4-carboxamide [RHEA:15469]
  N-(5-phospho-beta-D-ribosyl)anthranilate = 1-(2-carboxyphenylamino)-1-deoxy-D-ribulose 5-phosphate [RHEA:21540]
  Location: Cytoplasm
  Evidence for the pathway: by sequence model
Step 5 of 9: Imidazole glycerol phosphate synthase subunit HisF, gene hisF (MRA_1615), UniProt A5U2W1, EC 4.3.2.10
  5-[(5-phospho-1-deoxy-D-ribulos-1-ylimino)methylamino]-1-(5-phospho-beta-D-ribosyl)imidazole-4-carboxamide + L-glutamine = D-erythro-1-(imidazol-4-yl)glycerol 3-phosphate + 5-amino-1-(5-phospho-beta-D-ribosyl)imidazole-4-carboxamide + L-glutamate + H(+) [RHEA:24793]
  Location: Cytoplasm
  Evidence for the pathway: by sequence model
Step 6 of 9: Imidazoleglycerol-phosphate dehydratase, gene hisB (MRA_1611), UniProt A5U2V7, EC 4.2.1.19
  D-erythro-1-(imidazol-4-yl)glycerol 3-phosphate = 3-(imidazol-4-yl)-2-oxopropyl phosphate + H2O [RHEA:11040]
  Location: Cytoplasm
  Evidence for the pathway: by sequence model
Step 7 of 9: Histidinol-phosphate aminotransferase, gene hisC (MRA_1610), UniProt A5U2V6, EC 2.6.1.9
  L-histidinol phosphate + 2-oxoglutarate = 3-(imidazol-4-yl)-2-oxopropyl phosphate + L-glutamate [RHEA:23744]
  Cofactors: pyridoxal 5'-phosphate
  Evidence for the pathway: by sequence model

Pathway: L-histidine biosynthesis (amino-acid biosynthesis) in Mycobacterium tuberculosis (strain ATCC 25177 / H37Ra).
